Beta-carotene biosynthesis in Oncidium hybrid cultivar (Orchid)

Class: Carotenoid biosynthesis

Member: Lycopene beta cyclase, chloroplastic, gene LCY-B, UniProt D9IL23, EC 5.5.1.19
  a carotenoid psi-end derivative = a carotenoid beta-end derivative [RHEA:55620]
  Location: Plastid, chloroplast
  Function: Catalyzes the double cyclization reaction which converts lycopene to beta-carotene and neurosporene to beta-zeacarotene.
